Protein Quality Control in the Endoplasmic Reticulum of Plants
Protein Quality Control in the Endoplasmic Reticulum of Plants. Richard Strasser. Annu Rev Plant Biol. ;69:147-172. PMC7039705, F4

Terminally misfolded glycoproteins are extracted from the CNX/CRT cycle and sent for degradation by a poorly understood mechanism, which involves the detection of a non-native protein conformation and mannose trimming. The two ER-resident α-mannosidases MNS4 and MNS5 remove the terminal mannose residue from the C-branch and generate the free α1,6-mannose that is recognized by the lectin OS9 in combination with SEL1L. Additional luminal factors like BiP (not shown) may help to direct the misfolded protein to the HRD1 complex. The mannose on the B-branch is removed by MNS3. In contrast to mammals and yeast, this trimming reaction is dispensable for plant ERAD (). A yet unknown factor (“?”) may act as a folding sensor and assist MNS4/MNS5 in the termination of futile folding attempts. (A) MNS4/MNS5 activity diverts misfolded proteins out of the CNX/CRT cycle leading to dissociation of the lectin. The disposal of misfolded glycoproteins requires the HRD1 complex. HRD1 is implicated in ERAD substrate retro-translocation to the cytosol (presumably by forming a channel) and polyubiquitination (Ub) mediated by the RING domain of HRD1. Extraction of the polyubiquitinated protein and subsequent degradation by the 26S proteasome involves the cytosolic ATPase CDC48 and accessory proteins (not shown). UBC32 associates with the HRD1 complex or is part of the plant DOA10 complex (not indicated here) and involved in the regulation of the ERAD component OS9. EBS7 is involved in the maintenance of HRD1 stability. (B) In the “persistent binding model”, de-mannosylation of the B- and C-branches attenuates GCSII-mediated de-glucosylation leading to enhanced CNX/CRT-binding. The CNX/CRT-bound glycoprotein is escorted to the HRD1 complex. The CNX/CRT-binding is either lost during translocation and degradation following the pathway as shown in (A) or the misfolded glycoprotein is directed to an alternative degradation route involving transport to the vacuole.

Text mining of the figure suggests these Homo sapiens genes: SYVN1, CALR, CANX, OS9, SEL1L, THRA, THRB, VCP
